Ortholog: colibactin biosynthesis acyl carrier protein
KEGG ortholog K26566
Symbol: clbE

## Reactions catalysed
L-Serine <=> Aminomalonyl-[acp] (R13249)

## Pathways
Nonribosomal peptide structures (map01054)
